an acetoacetyl-ACPI domain within [CurA pks] (cpd48563) in ModelSEED biochemistry

formula C18H30N3O10PR2S, charge 0; SMILES *[NH2+][C@@H](COP(=O)([O-])OCC(C)(C)[C@@H](O)C(=O)NCCC(=O)NCCSC(=O)CC(C)=O)C(*)=O

MetaCyc Acetoacetyl-CurA-ACPI-Domain

Formed in:
- H+ + an acetyl-ACPL domain within [CurA pks] + a malonyl-ACPI domain within [CurA pks] <=> CO2 + an acetoacetyl-ACPI domain within [CurA pks] + a holo ACPL domain within [CurA pks] (rxn57701)
Consumed in:
- H2O + an acetoacetyl-ACPI domain within [CurA pks] + an acetyl-[CurB acyl-carrier protein] <=> H+ + a holo [CurB acyl-carrier protein] + an (S)-3-hydroxy-3-methylglutaryl-ACPI domain within [CurA pks] (rxn57642)